Organism: Saccharomyces cerevisiae S288C
Source: CYC2008 curated catalogue

Subunits:
RFC1
RFC2
RFC3
RFC4
RFC5

Method: Co-purification
References: PMID 7651383

Complex: DNA replication factor C complex (Rcf1p)